RNA Polymerase II Transcription Pre-Initiation
Signed pathway graph from Reactome. Organism: Homo sapiens.
Genes (1): GTF2B

TFIID activates or gives rise to (+) pol II promoter:TFIID complex
pol II promoter:TFIID:TFIIA:TFIIB complex is a complex of pol II promoter:TFIID complex, GTF2B, TFIIA
pol II promoter:TFIID:TFIIA:TFIIB:Pol II:TFIIF complex is a complex of RNA Polymerase II (unphosphorylated):TFIIF complex, pol II promoter:TFIID:TFIIA:TFIIB complex
pol II promoter:TFIID:TFIIA:TFIIB:Pol II:TFIIF:TFIIE complex is a complex of pol II promoter:TFIID:TFIIA:TFIIB:Pol II:TFIIF complex, TFIIE
pol II closed pre-initiation complex is a complex of TFIIH, pol II promoter:TFIID:TFIIA:TFIIB:Pol II:TFIIF:TFIIE complex